POP3 (SGD:S000005226)
GO-CAM causal activity model. Organism: Saccharomyces cerevisiae S288C.

Annotated activities:
- POP3 acts in intronic box C/D snoRNA processing [direct assay: PMID 18713869]
- POP3 acts in nuclear-transcribed mRNA catabolic process, RNase MRP-dependent (input CLB2) [direct assay: PMID 14729943]
- POP3 acts in tRNA processing [mutant phenotype: PMID 9029160]
- POP3 acts in rRNA processing [mutant phenotype: PMID 9029160]
Other statements:
- POP3 (contributes to ribonuclease MRP activity) [mutant phenotype: PMID 9029160]
- POP3 (contributes to ribonuclease P activity) [mutant phenotype: PMID 9029160]
- POP3 (located in cytosol) [direct assay: PMID 22932476]
- POP3 (located in nucleus) [direct assay: PMID 22932476]
- POP3 (part of nucleolar ribonuclease P complex) [direct assay: PMID 9620854]
- POP3 (part of ribonuclease MRP complex) [physical interaction: PMID 17881380]